Ortholog: unique cartilage matrix-associated protein
KEGG ortholog K25744
Symbol: UCMA

Genes in model organisms
* Homo sapiens (human): UCMA
